A KEGG ortholog group

Reactions catalysed
- 2 p-Coumaroyl-CoA + Malonyl-CoA + H2O <=> 3 CoA + Bisdemethoxycurcumin + 2 CO2 (R10233)

Pathways
- Stilbenoid, diarylheptanoid and gingerol biosynthesis (map00945)
- Biosynthesis of secondary metabolites (map01110)

Functional classification
- KEGG Orthology (KO) > Brite Hierarchies > Protein families: metabolism > Polyketide biosynthesis proteins
- Enzymes > 2. Transferases > 2.3  Acyltransferases > 2.3.1  Transferring groups other than aminoacyl groups > 2.3.1.211  this ortholog
- Polyketide biosynthesis proteins > Polyketide synthase (PKS) > Type III PKS > Plant type

This ortholog is bisdemethoxycurcumin synthase.
KEGG ortholog K17212
Symbol: CUS
EC: 2.3.1.211

Genes in model organisms
- Oryza sativa japonica (Japanese rice): 107276120, 107276706, 107276873, 107278066, 136353711, 4338103, 4342896, 4343313, 4343430, 4343431, 4343432, 4348146, 4348180, 4350633, 4350634, 4350635

References
- Morita H et al. Structural basis for the one-pot formation of the diarylheptanoid scaffold by curcuminoid synthase from Oryza sativa. Proc Natl Acad Sci U S A 107:19778-83 (2010) doi:10.1073/pnas.1011499107
